Pathway: adenosylcobalamin biosynthesis
Organism: Gloeobacter violaceus (strain ATCC 29082 / PCC 7421)

Class: Cofactor biosynthesis

Member: Cobyric acid synthase, gene cobQ (glr1772), UniProt Q7NJR0
  Function: Catalyzes amidations at positions B, D, E, and G on adenosylcobyrinic A,C-diamide. NH(2) groups are provided by glutamine, and one molecule of ATP is hydrogenolyzed for each amidation.
  Evidence for the pathway: by sequence model

Sub-pathway: cob(II)yrinate a,c-diamide from sirohydrochlorin (anaerobic route)
Step 6 of 10: Cobalt-precorrin-5B C(1)-methyltransferase, gene cbiD (gll1629), UniProt Q7NK51, EC 2.1.1.195
  Co-precorrin-5B + S-adenosyl-L-methionine = Co-precorrin-6A + S-adenosyl-L-homocysteine [RHEA:26285]
  Function: Catalyzes the methylation of C-1 in cobalt-precorrin-5B to form cobalt-precorrin-6A.
  Evidence for the pathway: by sequence model
Step 10 of 10: Cobyrinate a,c-diamide synthase, gene cbiA (glr3695), UniProt Q7NF32, EC 6.3.5.11
  cob(II)yrinate + 2 L-glutamine + 2 ATP + 2 H2O = cob(II)yrinate a,c diamide + 2 L-glutamate + 2 ADP + 2 phosphate + 2 H(+) [RHEA:26289]
  Cofactors: Mg(2+)
  Function: Catalyzes the ATP-dependent amidation of the two carboxylate groups at positions a and c of cobyrinate, using either L-glutamine or ammonia as the nitrogen source.
  Evidence for the pathway: by sequence model
